Ketosteroids
Homo sapiens, Comparative Toxicogenomics Database, MeSH D007664

Interactions in context:
- [HSD11B1 protein results in increased metabolism of Ketosteroids] which results in increased chemical synthesis of Hydrocortisone (PMID 22178014)
